6-trans-leukotriene B4 + NADP(+) = 12-oxo-(5S)-hydroxy-(6E,8E,10E,14Z)-eicosatetraenoate + NADPH + H(+)
Rhea reaction RHEA:51204

Left side:
- 6-trans-leukotriene B4 [6-trans-leukotriene B4(1−)]: CHEBI:90723; formula C20H31O4, charge -1; SMILES CCCCC/C=C\C[C@@H](O)/C=C/C=C/C=C/[C@@H](O)CCCC(=O)[O-]
- NADP(+) [NADP(3−)]: CHEBI:58349; formula C21H25N7O17P3, charge -3; SMILES NC(=O)c1ccc[n+]([C@@H]2O[C@H](COP(=O)([O-])OP(=O)([O-])OC[C@H]3O[C@@H](n4cnc5c(N)ncnc54)[C@H](OP(=O)([O-])[O-])[C@@H]3O)[C@@H](O)[C@H]2O)c1
Right side:
- 12-oxo-(5S)-hydroxy-(6E,8E,10E,14Z)-eicosatetraenoate [12-oxo-6-trans-leukotriene B4(1−)]: CHEBI:133974; formula C20H29O4, charge -1; SMILES CCCCC/C=C\CC(=O)/C=C/C=C/C=C/[C@@H](O)CCCC(=O)[O-]
- NADPH [NADPH(4−)]: CHEBI:57783; formula C21H26N7O17P3, charge -4; SMILES NC(=O)C1=CN([C@@H]2O[C@H](COP(=O)([O-])OP(=O)([O-])OC[C@H]3O[C@@H](n4cnc5c(N)ncnc54)[C@H](OP(=O)([O-])[O-])[C@@H]3O)[C@@H](O)[C@H]2O)C=CC1
- H(+) [hydron]: CHEBI:15378; formula H, charge 1; SMILES [H+]
Reaction SMILES (left to right): CCCCC/C=C\C[C@@H](O)/C=C/C=C/C=C/[C@@H](O)CCCC(=O)[O-].NC(=O)C1=CC=C[N+]([C@@H]2O[C@H](COP(=O)([O-])OP(=O)([O-])OC[C@H]3O[C@@H](N4C=NC5=C4N=CN=C5N)[C@H](OP(=O)([O-])[O-])[C@@H]3O)[C@@H](O)[C@H]2O)=C1>>CCCCC/C=C\CC(=O)/C=C/C=C/C=C/[C@@H](O)CCCC(=O)[O-].NC(=O)C1=CN([C@@H]2O[C@H](COP(=O)([O-])OP(=O)([O-])OC[C@H]3O[C@@H](N4C=NC5=C4N=CN=C5N)[C@H](OP(=O)([O-])[O-])[C@@H]3O)[C@@H](O)[C@H]2O)C=CC1.[H+]
Status: approved, chemically balanced.

Enzymes curated in Swiss-Prot (7 proteins, 7 organisms):
- Sus scrofa (Pig): PTGR1, Prostaglandin reductase 1 (Q29073; physiological direction left-to-right; experimental; PMID:8394361)
- Bos taurus (Bovine): PTGR1, Prostaglandin reductase 1 (Q3SZJ4; physiological direction left-to-right; by similarity)
- Cavia porcellus (Guinea pig): Ptgr1, Prostaglandin reductase 1 (Q9EQZ5; physiological direction left-to-right; by similarity)
- Homo sapiens (Human): PTGR1, Prostaglandin reductase 1 (Q14914; physiological direction left-to-right; by similarity)
- Mus musculus (Mouse): Ptgr1, Prostaglandin reductase 1 (Q91YR9; physiological direction left-to-right; by similarity)
- Oryctolagus cuniculus (Rabbit): PTGR1, Prostaglandin reductase 1 (Q28719; physiological direction left-to-right; by similarity)
- Rattus norvegicus (Rat): Ptgr1, Prostaglandin reductase 1 (P97584; physiological direction left-to-right; by similarity)

Literature: PMID:8394361
